Automatic matches of the figure's words to Homo sapiens gene names (unchecked): IGF1, IRS1, IRS4, IRS2, NEDD4L, AKT2, AKT3, AKT1, EIF4EBP1, EIF4E

Caption: Transportation of amino acids to placenta via mTOR signaling pathway Schematic diagram of mTOR pathway of placenta act as a nutrient sensor. It co-ordinates nutrient and growth factors to modulate transfer of maternal nutrients to the fetal circulation. MTORC1 modulates trafficking of AA transports by employing differential ubiquitination mediated by NEDD4-2. Inhibition of NEDD4-2 leads to enhanced localization of AA transporters in the plasma membrane.
Paper: Role of Dietary Amino Acids and Nutrient Sensing System in Pregnancy Associated Disorders. Tarique Hussain, et al. Front Pharmacol. 2020;11:586979. PMC7783402, FIGURE 1
Pathway figure: Transportation of amino acids to placenta via mTOR signaling pathway Schematic diagram of mTOR pathway of placenta act as a nutrient sensor
